Ligand: SB590885
Type: synthetic organic

Targets:
B-Raf proto-oncogene, serine/threonine kinase [BRAF] (inhibitor, inhibition; pKi 9.8; human; PMID 17145850)
Raf-1 proto-oncogene, serine/threonine kinase [RAF1] (inhibitor, inhibition; pIC50 8.8; human; PMID 17145850)